limonene-1,2-epoxide hydrolase (EC 3.3.2.8): catalytic mechanism

Rhodococcus erythropolis is a species of bacteria able to grow on limonene. Its enzyme limonene epoxide hydrolase (LEH) is able to catalyse a key step in this process, namely the hydrolysis of limonene-1-2-epoxide to limonene-1-2-diol. However, the enzyme has a different fold and mechanism to the homologous family of epoxide hydrolases already known to exist, thus represents an example of convergent evolution. In fact, the enzyme bears little structural homology to any known enzyme except for kesosteriod isomerase, which catalyses a completely different reaction. The hydrolysis catalysed by LEH is enantioconvergent, therefore attracting wide interest in industrial applications.
Reference protein: Limonene-1,2-epoxide hydrolase, limA (Q9ZAG3) of Rhodococcus erythropolis (Arthrobacter picolinophilus)
Reaction: (4R)-limonene 1,2-epoxide (CHEBI:35672) + water (CHEBI:15377) => (1S,2S,4R)-limonene-1,2-diol (CHEBI:18515)

Mechanism proposal 1 (rating 3 of 3): The mechanism for the reaction proceeds in a single concerted step with concomitant nucleophilic attack by a water molecule and protonation of the epoxide to release the diol product. Asp132 acts as a base to deprotonate a water molecule. The hydroxide ion then performs a nucleophilic attack at one of the ring carbons, forcing epoxide ring opening. At the same time, Asp101 donates a proton to the oxygen atom of the epoxide ring to encourage the ring opening. Each carboxylate group of Asp132 and Asp101 maintains a pair of hydrogen bonds with guanidino group of Arg99 during the reaction and Arg99 acts as a proton shuttle to reverse the charge of Asp132 and Asp101 after the reaction. Tyr53 and Asn55 also help activate the water molecule for nucleophilic attack by hydrogen bond donation and acceptance respectively and also have roles in stabilising the transition state and positioning of the reactants.
Step 1. Asp132 activates the water molecule by abstracting a proton. This results in the nucleophilic attack of the epoxide on the substrate. Simultaneously, Asp101 also protonates the epoxide group of the substrate. Other residues shown are involved in the positioning of the reactants, water and limonene-1,2- diol. This results in the formation of limonene-1,2- diol.
Step 2. Proton transfer via Arg99 to regenerate the active site.
Chemical components: inferred reaction step, overall product formed, bimolecular nucleophilic substitution, native state of enzyme regenerated, proton relay, overall reactant used, proton transfer
References: Structure of Rhodococcus erythropolis limonene-1,2-epoxide hydrolase reveals a novel active site (PMID:12773375); QM/MM study of the mechanism of enzymatic limonene 1,2-epoxide hydrolysis. (PMID:21925621); Quantum chemistry as a tool in asymmetric biocatalysis: limonene epoxide hydrolase test case. (PMID:23512539); doi:10.1021/acscatal.8b00863

Catalytic residues:
- Tyr53 (Tyr53 in PDB 1nww chain A, CATH 3.10.450.50): electrostatic stabiliser
- Asn55 (Asn55 in PDB 1nww chain A, CATH 3.10.450.50), main-C: electrostatic stabiliser
- Arg99 (Arg99 in PDB 1nww chain A, CATH 3.10.450.50): electrostatic stabiliser, proton acceptor, proton donor, proton relay
- Asp101 (Asp101 in PDB 1nww chain A, CATH 3.10.450.50): proton acceptor, proton donor
- Asp132 (Asp132 in PDB 1nww chain A, CATH 3.10.450.50): activator, proton acceptor, proton donor
